MNXR118844: reaction in the MetaNetX namespace

Reaction: S-adenosyl-L-homocysteine + dTDP-4-oxo-5-C-methyl-L-rhamnose = dTDP-4-dehydro-beta-L-rhamnose + S-adenosyl-L-methionine + H(+)
Mass and charge balanced.
Compounds:
- S-adenosyl-L-homocysteine (MNXM1102167; chebi:57856), C14H20N6O5S, charge 0, SMILES NC1=NC=NC2=C1N=CN2[C@@H]1O[C@H](CSCC[C@H]([NH3+])C(=O)[O-])[C@@H](O)[C@H]1O
- dTDP-4-oxo-5-C-methyl-L-rhamnose (MNXM51649; chebi:10516), C17H26N2O15P2, charge 0, SMILES CC1=CN([C@H]2C[C@H](O)[C@@H](COP(=O)(O)OP(=O)(O)O[C@H]3OC(C)(C)C(=O)[C@@H](O)[C@H]3O)O2)C(=O)NC1=O
- dTDP-4-dehydro-beta-L-rhamnose (MNXM1104310; chebi:62830), C16H22N2O15P2, charge -2, SMILES CC1=CN([C@H]2C[C@H](O)[C@@H](COP(=O)([O-])OP(=O)([O-])O[C@H]3O[C@@H](C)C(=O)[C@@H](O)[C@H]3O)O2)C(=O)NC1=O
- S-adenosyl-L-methionine (MNXM1363767; chebi:59789), C15H23N6O5S, charge 1, SMILES C[S+](CC[C@H]([NH3+])C(=O)[O-])C[C@H]1O[C@@H](N2C=NC3=C2N=CN=C3N)[C@H](O)[C@@H]1O
- H(+) (MNXM1; mnx:PROTON), H, charge 1, SMILES [H+]
EC numbers: 2.1.1

The same reaction in each source database:
- MetaCyc RXN-14667: S-adenosyl-L-methionine + dTDP-4-dehydro-beta-L-rhamnose => dTDP-4-dehydro-5-methyl-beta-L-rhamnose + S-adenosyl-L-homocysteine + H+
- ModelSEED rxn40252: S-Adenosyl-L-methionine + dTDP-4-oxo-L-rhamnose = S-Adenosyl-homocysteine + H+ + dTDP-4-oxo-5-C-methyl-L-rhamnose
- ModelSEED rxn42268: S-Adenosyl-L-methionine + dTDP-4-oxo-beta-L-rhamnose = S-Adenosyl-homocysteine + H+ + dTDP-4-oxo-5-C-methyl-L-rhamnose
